Advances in the study of HSP70 inhibitors to enhance the sensitivity of tumor cells to radiotherapy
Advances in the study of HSP70 inhibitors to enhance the sensitivity of tumor cells to radiotherapy. Sihan Du, et al. Front Cell Dev Biol. 2022;10:942828. PMC9399644, F5

Anti-tumor Angiogenesis by HSP70 Inhibitors. HSP70 inhibitors can increase the radiosensitivity of tumor cells through anti-tumor angiogenesis. For example, in pancreatic cancer, TPL inhibits tumor angiogenesis by inhibiting Tie2 and VEGFR-2; in acute myeloid leukemia and breast cancer, quercetin targets the VEGFR-2-mediated angiogenic pathway and inhibits the expression of the downstream regulator AKT; in breast cancer, EGCG is anti-tumor angiogenic by inhibiting the expression of VEGF and suppressing the phosphorylation levels of EGFR and ERK1/2.

Possible Homo sapiens genes, matched automatically to the figure's text: SRC, SMAD2, SMAD3, EGFR
